MNXR197700: Galactinol---raffinose galactosyltransferase

Reaction: myo-inositol (MNXM1105941) + stachyose (MNXM729340) = raffinose (MNXM1108339) + alpha-D-galactosyl-(1->3)-1D-myo-inositol (MNXM1371206)
Mass and charge balanced.
Compounds:
- myo-inositol (MNXM1105941; chebi:17268), C6H12O6, charge 0, SMILES O[C@H]1[C@H](O)[C@@H](O)[C@H](O)[C@@H](O)[C@H]1O
- stachyose (MNXM729340; chebi:17164), C24H42O21, charge 0, SMILES OC[C@H]1O[C@H](OC[C@H]2O[C@H](OC[C@H]3O[C@H](O[C@]4(CO)O[C@H](CO)[C@@H](O)[C@@H]4O)[C@H](O)[C@@H](O)[C@@H]3O)[C@H](O)[C@@H](O)[C@H]2O)[C@H](O)[C@@H](O)[C@H]1O
- raffinose (MNXM1108339; chebi:16634), C18H32O16, charge 0, SMILES OC[C@H]1O[C@H](OC[C@H]2O[C@H](O[C@]3(CO)O[C@H](CO)[C@@H](O)[C@@H]3O)[C@H](O)[C@@H](O)[C@@H]2O)[C@H](O)[C@@H](O)[C@H]1O
- alpha-D-galactosyl-(1->3)-1D-myo-inositol (MNXM1371206; chebi:17505), C12H22O11, charge 0, SMILES OC[C@H]1O[C@H](O[C@@H]2[C@@H](O)[C@H](O)[C@@H](O)[C@H](O)[C@@H]2O)[C@H](O)[C@@H](O)[C@H]1O
EC numbers: 2.4.1.67 (galactinol--raffinose galactosyltransferase)

The same reaction in each source database:
- BiGG GRGT (Galactinol---raffinose galactosyltransferase): Myo-Inositol + Stachyose = 1 alpha D Galactosyl myo inositol C12H22O11 + Raffinose C18H32O16
- KEGG R03418 (1-alpha-D-galactosyl-myo-inositol:raffinose galactosyltransferase): alpha-D-Galactosyl-(1->3)-1D-myo-inositol + Raffinose <=> myo-Inositol + Stachyose
- KEGG R06042 (1-alpha-D-galactosyl-myo-inositol:raffinose galactosyltransferase): Galactinol + Raffinose <=> Stachyose + myo-Inositol
- Rhea 20776: alpha-D-galactosyl-(1->3)-1D-myo-inositol + raffinose = stachyose + myo-inositol
- ModelSEED rxn02451 (1-alpha-D-Galactosyl-myo-inositol:raffinose galactosyltransferase; 1-alpha-D-galactosyl-myo-inositol:raffinose galactosyltransferase; Galactinol-raffinose galactosyltransferase; R03418; alpha-D-galactosyl-(1->3)-1D-myo-inositol:raffinose galactosyltransferase; alpha-D-galactosyl-(1->3)-myo-inositol:raffinose galactosyltransferase; galactinol---raffinose galactosyltransferase; galactinol-raffinose galactosyltransferase; stachyose synthetase): Melitose + Galactinol = L-Inositol + Stachyose
- ModelSEED rxn33454 (Galactinol-raffinose galactosyltransferase; 1-alpha-D-Galactosyl-myo-inositol:raffinose galactosyltransferase; 1-alpha-D-galactosyl-myo-inositol:raffinose galactosyltransferase; alpha-D-galactosyl-(1->3)-1D-myo-inositol:raffinose galactosyltransferase; alpha-D-galactosyl-(1->3)-myo-inositol:raffinose galactosyltransferase; galactinol---raffinose galactosyltransferase; galactinol-raffinose galactosyltransferase; rxn48_m; stachyose synthetase): Melitose + Galactinol = L-Inositol + Stachyose
- ModelSEED rxn33456 (Galactinol-raffinose galactosyltransferase; 1-alpha-D-Galactosyl-myo-inositol:raffinose galactosyltransferase; 1-alpha-D-galactosyl-myo-inositol:raffinose galactosyltransferase; alpha-D-galactosyl-(1->3)-1D-myo-inositol:raffinose galactosyltransferase; alpha-D-galactosyl-(1->3)-myo-inositol:raffinose galactosyltransferase; galactinol---raffinose galactosyltransferase; galactinol-raffinose galactosyltransferase; rxn48_r; stachyose synthetase): Melitose + Galactinol = L-Inositol + Stachyose
- ModelSEED rxn33468 (Galactinol-raffinose galactosyltransferase; 1-alpha-D-Galactosyl-myo-inositol:raffinose galactosyltransferase; 1-alpha-D-galactosyl-myo-inositol:raffinose galactosyltransferase; alpha-D-galactosyl-(1->3)-1D-myo-inositol:raffinose galactosyltransferase; alpha-D-galactosyl-(1->3)-myo-inositol:raffinose galactosyltransferase; galactinol---raffinose galactosyltransferase; galactinol-raffinose galactosyltransferase; rxn48_v; stachyose synthetase): Melitose + Galactinol = L-Inositol + Stachyose
- ModelSEED rxn34773 (galactinol---raffinose galactosyltransferase; 1-alpha-D-Galactosyl-myo-inositol:raffinose galactosyltransferase; 1-alpha-D-galactosyl-myo-inositol:raffinose galactosyltransferase; Galactinol-raffinose galactosyltransferase; R_GRGT; alpha-D-galactosyl-(1->3)-1D-myo-inositol:raffinose galactosyltransferase; alpha-D-galactosyl-(1->3)-myo-inositol:raffinose galactosyltransferase; galactinol-raffinose galactosyltransferase; stachyose synthetase): Melitose + Galactinol = L-Inositol + Stachyose
- ModelSEED rxn37930 (2.4.1.67-RXN.e; 1-alpha-D-Galactosyl-myo-inositol:raffinose galactosyltransferase; 1-alpha-D-galactosyl-myo-inositol:raffinose galactosyltransferase; Galactinol-raffinose galactosyltransferase; alpha-D-galactosyl-(1->3)-1D-myo-inositol:raffinose galactosyltransferase; alpha-D-galactosyl-(1->3)-myo-inositol:raffinose galactosyltransferase; galactinol---raffinose galactosyltransferase; galactinol-raffinose galactosyltransferase; stachyose synthetase): Melitose + Galactinol = L-Inositol + Stachyose
